Interferon beta-1b (USAN/INN)
KEGG drug D00746
Also called: Interferon beta-1b (genetical recombination) (JAN); Betaseron (TN); Extavia (TN)

Properties
- Formula: C903H1399N245O252S5
- Exact mass: 19867.2792
- Mol weight: 19879.59
- Type: Peptide
- Sequence: SYNLLGFLQR SSNFQSQKLL WQLNGRLEYC LKDRMNFDIP EEIKQLQQFQ KEDAALTIYE MLQNIFAIFR QDSSSTGWNE TIVENLLANV YHQINHLKTV LEEKLEKEDF TRGKLMSSLH LKRYYGRILH YLKAKEYSHC AWTIVRVEIL RNFYFINRLT GYLRN

Efficacy
- Immunomodulator, Biological response modifier

Diseases
- Multiple sclerosis

Targets
- IFNAR1
- IFNAR2

Pathways of the targets
- Cytokine-cytokine receptor interaction (hsa04060)
- Toll-like receptor signaling pathway (hsa04620)
- JAK-STAT signaling pathway (hsa04630)
- Natural killer cell mediated cytotoxicity (hsa04650)

Class
- Immunological agent
- DG01752  Interferone

Classification
- Anatomical Therapeutic Chemical (ATC) classification > L ANTINEOPLASTIC AND IMMUNOMODULATING AGENTS > L03 IMMUNOSTIMULANTS > L03A IMMUNOSTIMULANTS > L03AB Interferons > L03AB08 Interferon beta-1b
- USP drug classification > Central Nervous System Agents > Multiple Sclerosis Agents > Interferon Beta-1b
- Therapeutic category of drugs in Japan > 6  Agents against pathologic organisms and parasites > 63  Biological preparations > 639  Miscellaneous > 6399  Others
- Drug groups > Immunological agent > DG01752  Interferone > DG01751  Interferon beta
- Drug classes > Immunological agent > DG01752  Interferone
- Target-based classification of drugs > Cytokines and receptors > Cytokine receptors > Interferon receptors > IFNAR1
- Target-based classification of drugs > Cytokines and receptors > Cytokine receptors > Interferon receptors > IFNAR2
- New drug approvals in Europe [br08329.html] > European public assessment reports (EPAR) authorised medicine
- New drug approvals in Japan [br08318.html] > Drugs with new active ingredients

Comment
- Therapeutic category: 6399
- ATC code: L03AB08
- Chemical structure group: DG01751
- Product (DG01751): D00746<JP/US> D04554<JP/US>

Cross-references
- CAS: 145155-23-3
- PubChem: 7847811
- ChEBI: 5938
